TTC23L (Homo sapiens): relations recorded in Comparative Toxicogenomics Database
This database curates links between chemicals and genes. Its gene-to-gene pairs are inferred by rule, often only because both genes are linked to the same chemical, so the cited papers may not show a direct effect.

TTC23L has its expression controlled by TTC23L-AS1 [PMID 33656867].
TTC23L is affected by Licochalcone B [PMID 33647349]; aristolochic acid A [PMID 33212167]; benzo[a]pyrene [PMID 27901495]; paracetamol [PMID 29067470]; valproic acid [PMID 24383497, 29154799].